# immunoglobulin superfamily DCC subclass member 4
KEGG ortholog K22657
Symbol: IGDCC4, NOPE

Functional classification:
* KEGG Orthology (KO) > Brite Hierarchies > Protein families: signaling and cellular processes > Cell adhesion molecules
* Cell adhesion molecules > Immunoglobulin superfamily > DCC/UNC5 family

Genes in model organisms:
* Homo sapiens (human): IGDCC4
* Mus musculus (house mouse): Igdcc4
* Rattus norvegicus (rat): Igdcc4
* Danio rerio (zebrafish): igdcc4

References:
* Salbaum JM and Kappen C. Cloning and expression of nope, a new mouse gene of the immunoglobulin superfamily related to guidance receptors. Genomics 64:15-23 (2000) PMID:10708514
